Curated chemical-gene interactions, Comparative Toxicogenomics Database
Organism: Oncorhynchus mykiss

Interactions in context:
- the compound binds to and results in increased activity of ESR1 protein (PMID 12206426)

Compound: Dichlorodiphenyldichloroethane (MeSH D003632)
